A KEGG ortholog group

## Diseases
  Infantile liver failure (H01367)

## Functional classification
  KEGG Orthology (KO) > Brite Hierarchies > Protein families: genetic information processing > Membrane trafficking
  Membrane trafficking > Endoplasmic reticulum (ER) - Golgi transport > Retrieval pathways > NRZ (DSL1) complex

Name of this ortholog: RAD50-interacting protein 1
KEGG ortholog K20474
Symbol: RINT1, TIP20

## Genes in model organisms
  Homo sapiens (human): RINT1
  Mus musculus (house mouse): Rint1
  Drosophila melanogaster (fruit fly): Rint1
  Saccharomyces cerevisiae (budding yeast): TIP20
  Arabidopsis thaliana (thale cress): AT1G08400, MAG2
  Rattus norvegicus (rat): Rint1
  Danio rerio (zebrafish): rint1
  Schizosaccharomyces pombe (fission yeast): drp1
  Oryza sativa japonica (Japanese rice): 4330726, 4344339

## References
  Xiao J et al. RINT-1, a novel Rad50-interacting protein, participates in radiation-induced G(2)/M checkpoint control. J Biol Chem 276:6105-11 (2001) PMID:11096100
